3-deoxy-D-manno-octulosonate biosynthesis in Salmonella paratyphi C (strain RKS4594)

Class: Carbohydrate biosynthesis

Sub-pathway: 3-deoxy-D-manno-octulosonate from D-ribulose 5-phosphate
Step 2 of 3: 2-dehydro-3-deoxyphosphooctonate aldolase, gene kdsA (SPC_1959), UniProt C0Q363, EC 2.5.1.55
  D-arabinose 5-phosphate + phosphoenolpyruvate + H2O = 3-deoxy-alpha-D-manno-2-octulosonate-8-phosphate + phosphate [RHEA:14053]
  Location: Cytoplasm
  Evidence for the pathway: by sequence model
